Equation: N-acetyl-alpha-D-glucosaminyl-di-trans,octa-cis-undecaprenyl diphosphate + UDP-alpha-D-glucose = beta-D-glucosyl-(1->4)-N-acetyl-alpha-D-glucosaminyl di-trans,octa-cis-undecaprenyl diphosphate + UDP + H(+)
Left side:
- N-acetyl-alpha-D-glucosaminyl-di-trans,octa-cis-undecaprenyl diphosphate [N-acetyl-α-D-glucosaminyl-1-diphospho-ditrans,polycis-undecaprenol(2−)]: CHEBI:62959; formula C63H103NO12P2, charge -2; SMILES CC(=O)N[C@H]1[C@@H](OP(=O)([O-])OP(=O)([O-])OC/C=C(/C)CC/C=C(/C)CC/C=C(/C)CC/C=C(/C)CC/C=C(/C)CC/C=C(/C)CC/C=C(/C)CC/C=C(/C)CC/C=C(\C)CC/C=C(\C)CCC=C(C)C)O[C@H](CO)[C@@H](O)[C@@H]1O
- UDP-alpha-D-glucose [UDP-α-D-glucose(2−)]: CHEBI:58885; formula C15H22N2O17P2, charge -2; SMILES O=c1ccn([C@@H]2O[C@H](COP(=O)([O-])OP(=O)([O-])O[C@H]3O[C@H](CO)[C@@H](O)[C@H](O)[C@H]3O)[C@@H](O)[C@H]2O)c(=O)[nH]1
Right side:
- beta-D-glucosyl-(1->4)-N-acetyl-alpha-D-glucosaminyl di-trans,octa-cis-undecaprenyl diphosphate [β-D-glucosyl-(1→4)-N-acetyl-α-D-glucosaminyl undecaprenyl diphosphate(2−)]: CHEBI:132174; formula C69H113NO17P2, charge -2; SMILES CC(=O)N[C@H]1[C@@H](OP(=O)([O-])OP(=O)([O-])OC/C=C(/C)CC/C=C(/C)CC/C=C(/C)CC/C=C(/C)CC/C=C(/C)CC/C=C(/C)CC/C=C(/C)CC/C=C(/C)CC/C=C(\C)CC/C=C(\C)CCC=C(C)C)O[C@H](CO)[C@@H](O[C@@H]2O[C@H](CO)[C@@H](O)[C@H](O)[C@H]2O)[C@@H]1O
- UDP [UDP(3−)]: CHEBI:58223; formula C9H11N2O12P2, charge -3; SMILES O=c1ccn([C@@H]2O[C@H](COP(=O)([O-])OP(=O)([O-])[O-])[C@@H](O)[C@H]2O)c(=O)[nH]1
- H(+) [hydron]: CHEBI:15378; formula H, charge 1; SMILES [H+]
Reaction SMILES (left to right): CC(=O)N[C@H]1[C@@H](OP(=O)([O-])OP(=O)([O-])OC/C=C(/C)CC/C=C(/C)CC/C=C(/C)CC/C=C(/C)CC/C=C(/C)CC/C=C(/C)CC/C=C(/C)CC/C=C(/C)CC/C=C(\C)CC/C=C(\C)CCC=C(C)C)O[C@H](CO)[C@@H](O)[C@@H]1O.O=C1C=CN([C@@H]2O[C@H](COP(=O)([O-])OP(=O)([O-])O[C@H]3O[C@H](CO)[C@@H](O)[C@H](O)[C@H]3O)[C@@H](O)[C@H]2O)C(=O)N1>>CC(=O)N[C@H]1[C@@H](OP(=O)([O-])OP(=O)([O-])OC/C=C(/C)CC/C=C(/C)CC/C=C(/C)CC/C=C(/C)CC/C=C(/C)CC/C=C(/C)CC/C=C(/C)CC/C=C(/C)CC/C=C(\C)CC/C=C(\C)CCC=C(C)C)O[C@H](CO)[C@@H](O[C@@H]2O[C@H](CO)[C@@H](O)[C@H](O)[C@H]2O)[C@@H]1O.O=C1C=CN([C@@H]2O[C@H](COP(=O)([O-])OP(=O)([O-])[O-])[C@@H](O)[C@H]2O)C(=O)N1.[H+]
Status: approved, chemically balanced.

Literature: PMID:2977388

Enzyme classification: EC 2.4.1.188, N-acetylglucosaminyldiphosphoundecaprenol glucosyltransferase
Gene Ontology function: GO:0047245 N-acetylglucosaminyldiphosphoundecaprenol glucosyltransferase activity
Cross-references: MetaCyc 2.4.1.188-RXN; KEGG R06047
Rhea entry RHEA:20952.
